Ortholog: O-acetyltransferase
KEGG ortholog K26493
Symbol: ACT1

Reactions catalysed:
Quillaic acid 3-O-beta-D-xylosyl-1,3-(beta-D-galactosyl-1,2)-beta-D-glucuronide-28-O-beta-D-apiosyl-1,3-beta-D-xylosyl-1,4-alpha-L-rhamnosyl-1,2-beta-D-fucoside <=> Quillaic acid 3-O-beta-D-xylosyl-1,3-(beta-D-galactosyl-1,2)-beta-D-glucuronide 28-O-beta-D-apiosyl-1,3-beta-D-xylosyl-1,4-(beta-D-glucosyl-1,3)-alpha-L-rhamnosyl-1,2-(alpha-L-rhamnosyl-1,3)-4-O-acetyl-beta-D-fucoside (R13165)

Pathways:
Biosynthesis of various plant secondary metabolites (map00999)
Metabolic pathways (map01100)
Biosynthesis of secondary metabolites (map01110)

Modules:
QS-7 biosynthesis, 2,3-epoxysqualene => QS-7 (M00971)

Functional classification:
Glycosyltransferase reactions [br08203.html] > Other reactions

References:
Reed J et al. Elucidation of the pathway for biosynthesis of saponin adjuvants from the soapbark tree. Science 379:1252-1264 (2023) doi:10.1126/science.adf3727
